Drug: Bupropion hydrobromide (USAN)
KEGG drug D07938
Also called: Aplenzin (TN)

[Properties]
Formula: C13H18ClNO. HBr
Exact mass: 319.0339
Mol weight: 320.65

[Efficacy]
Antidepressant, Noradrenalin and dopamine reuptake inhibitor

[Diseases]
Major depressive disorder

[Targets]
SLC6A2 (NAT1)
SLC6A3 (DAT1)

[Pathways of the targets]
Synaptic vesicle cycle (hsa04721)
Dopaminergic synapse (hsa04728)

[Class]
Neuropsychiatric agent
DG03059  Noradrenalin and dopamine reuptake inhibitor (NDRI)

[Classification]
Anatomical Therapeutic Chemical (ATC) classification > N NERVOUS SYSTEM > N06 PSYCHOANALEPTICS > N06A ANTIDEPRESSANTS > N06AX Other antidepressants > N06AX12 Bupropion
USP drug classification > Antidepressants > Antidepressants, Other > Bupropion
Drug groups > Neuropsychiatric agent > DG03059  Noradrenalin and dopamine reuptake inhibitor (NDRI) > DG00957  Bupropion
Target-based classification of drugs > Transporters > Solute carrier family > SLC6 > SLC6A2 (NAT1)
Target-based classification of drugs > Transporters > Solute carrier family > SLC6 > SLC6A3 (DAT1)

[Comment]
ATC code: N06AX12
Chemical structure group: DG00957
Product (DG00957): D00817<US> D07938<US>
Product (mixture): D10751<US>

[Cross-references]
CAS: 905818-69-1
PubChem: 96024633
LigandBox: D07938
